Regulon: GntR regulon
Species: Vibrio splendidus LGP32
Database: RegPrecise 3
Biological process: Gluconate utilization
Effector: Gluconate
Regulator family: LacI
Regulator locus tag: VS_II0411
Regulog: GntR - Vibrionales
Regulator type: Transcription factor
Regulation mode: repressor
Size: 6 genes in 2 operons
Method: comparative genomics reconstruction; positions are relative to the first gene's start codon

Regulated operons:
- gntX-gntY-gntZ-gntK2-gnd. Sites: TAAAGTTACCGGTAACATCC at -85 (score 5.5); CAACGTTACCGGTAACATAT at -61 (score 5.8). Genes: gntX (VS_II0405): Predicted gluconate TRAP family transporter, DctP subunit; gntY (VS_II0406): Predicted gluconate TRAP family transporter, DctQ subunit; gntZ (VS_II0407): Predicted gluconate TRAP family transporter, DctM subunit; gntK2 (VS_II0408): Thermoresistant gluconokinase (EC 2.7.1.12); gnd (VS_II0409): 6-phosphogluconate dehydrogenase, decarboxylating (EC 1.1.1.44).
- gntR. Site: CTATGTTACCAGTAACATTA at -43 (score 5.9). Genes: gntR (VS_II0411): Gluconate utilization transcriptional regulator GntR, LacI family.
